# Odontome
Organism: Homo sapiens
Source: DisGeNet, disease

Members (10):
1. ANKH, FGFR2, LRP4, MSX1, PAX6, PITX2, RUNX2, SLC39A13, TBX3, TMCO1